Development of tamoxifen (TAM)-resistant breast cancer and the changing role of oestradiol (E2) in the life and death of ER-positive cancer cells
Targeting oestrogen to kill the cancer but not the patient. J S Lewis, et al. Br J Cancer. 2004 Mar 8;90(5):944-949. PMC2409614, F3

The development of tamoxifen (TAM)-resistant breast cancer and the changing role of oestradiol (E2) in the life and death of ER-positive cancer cells. (A) E2-stimulated growth is inhibited by the use of an aromatase inhibitor to block oestrogen synthesis or TAM to block the ER and prevent oestrogen-stimulated gene transcription. Optimal antioestrogenic effects occur in the absence of pre-existing cell surface signalling mechanisms. (B) Prolonged use of TAM promotes an increase in HER2/neu cell surface signalling that creates a survival pathway phosphorylating the TAM ER complex and coactivator proteins. The transcription complex becomes activated to enhance gene activation and TAM-stimulated growth. If this is Phase I resistance, then oestrogen will also promote growth; so an aromatase inhibitor is an appropriate second-line therapy. If it is Phase II resistance, E2 causes apoptosis. (C) In Phase II tamoxifen resistance, the E2 ER complex collapses the survival mechanisms by dramatically reducing the level of cell surface signalling by preventing HER2/neu mRNA transcription and the nuclear level of NFκB, a transcription factor. (D) In Phase II tamoxifen resistance, the E2 ER complex also enhances the synthesis of Fas receptor mRNA and protein which, in the presence of Fas ligand (FasL) activates caspase 8 and a cascade of events resulting in apoptosis. These figures are summaries of the mechanisms described in and .

Possible Homo sapiens genes, matched automatically to the figure's text: EGFR, TAM, FAS, FADD
